N-(3-fluoro-4-nitronaphthyl)-5-norbornene-2,3-dicarboxylic imide
Rattus norvegicus, Comparative Toxicogenomics Database, MeSH C513930

Interactions in context:
- N-(3-fluoro-4-nitronaphthyl)-5-norbornene-2,3-dicarboxylic imide binds to and results in decreased activity of AR protein (PMID 16843836)
